Interleukin-1beta (IL-1B)-induced Notch ligand Jagged1 suppresses mitogenic action of IL-1B on human dystrophic myogenic cells
Interleukin-1beta (IL-1β)-induced Notch ligand Jagged1 suppresses mitogenic action of IL-1β on human dystrophic myogenic cells. Yuki Nagata, et al. PLoS One. 2017;12(12):e0188821. PMC5711031, F10

(A) A schematic view of the putative action of Jagged1and IL-1β in human myogenic cells. Jagged1 modulates the action of IL-1β in myogenic cells during chronic inflammation in DMD muscles. Then, the Jagged1/Notch3 signaling pathway attenuates the potential of dystrophic myogenic cells to proliferate and differentiate, whereas it is quenched in non-dystrophic myogenic cells. (B) Putative negative feedback effect of Jagged1 in dystrophic myogenic cells. Abundant/chronic exposure to IL-1β, probably derived from macrophages, induces myogenic cells to express IL-1β during repeated inflammation. The autocrine/paracrine IL-1β excessively stimulates myogenic cells, and then induces expression of Jagged1.

Possible Homo sapiens genes, matched automatically to the figure's text: IL1B, IL16, JAG1, NOTCH3, CSF2, CSF3
